Enzymatic synthesis of hydrogen sulfide (H2S)
Hydrogen Sulfide in Biochemistry and Medicine. Benjamin Lee Predmore, et al. Antioxid Redox Signal. 2012 Jul 1;17(1):119-140. PMC3342665, F2

Enzymatic synthesis of hydrogen sulfide (H2S). Desulfhydration of cysteine is the major source of H2S in mammals and is catalyzed by the trans-sulfuration pathway enzymes cystathionine beta-synthase (CBS), cystathionine gamma-lyase (CSE), and 3-mercaptopyruvate sulfurtransferase (3-MST). Cystathionine can be converted by CSE to form H2S. CBS can form cystathionine from serine and homocysteine, and additionally can form H2S from cysteine. Cysteine, along with alpha-ketoglutarate (alpha-KG), is converted into 3-mercaptopyruvate (3MP) by cystine aminotransferase (CAT). 3MP can then be broken down by 3MST to form H2S.
